Pathway figure: Schematic diagram showing potential regulatory mechanisms in adipogenesis by HCF in 3T3-L1 adipocytes
Paper: Chrysanthemum morifolium Flower Extract Inhibits Adipogenesis of 3T3-L1 Cells via AMPK/SIRT1 Pathway Activation. Mak-Soon Lee, et al. Nutrients. 2020 Sep;12(9):2726. PMC7551773, F7
Candidate Homo sapiens genes, from OCR of the figure and alias matching: CACFD1, FABP4, SREBF1, FAS
